Reaction: H+ + NADPH + O2 + Anthranilate <-> NADP+ + NH3 + 2,3-Dihydroxybenzoate (SABIO-RK)